phosphatidylglycerol biosynthesis I (plastid)

Organism: Mus musculus
Source: MouseCyc (gene list; steps from MetaCyc)

Identifier: PWY4FS-7
Pathway class: Phosphatidylglycerol Biosynthesis
Sub-pathways: CDP-diacylglycerol biosynthesis II
Expected taxonomic range: Eukaryota; Bacteria
References: PMID 16774646

Summary (from the reference record of this pathway):
The plastid envelope, like the thylakoid membrane, is predominated by glycolipids. The only phospholipid found in chloroplast thylakoids is phosphatidylglycerol, which is critical for the structural and functional integrity of the thylakoid membranes.

The acyl donors for the two acyltransferase reactions leading to the formation of a 1,2-diacyl-sn-glycerol 3-phosphate, the precursor of phosphatidylglycerol, can be either an acyl-ACP or an acyl-CoA, depending on the location of the pathway. In plants the biosynthesis of phosphatidylglycerol can occur at three subcellular locations - chloroplast, mitochondrion and ER. In the plastid phosphatidylglycerol is assembled de novo from the newly synthesized fatty acids, and acyl-ACPs are the acyl donors [PMID 16774646]. In the non-plastidic pathway (see phosphatidylglycerol biosynthesis II (non-plastidic)) acyl-CoA are used as the acyl-donor [Moore82].

In Arabidopsis, this pathway accounts for about 85% of phosphatidylglycerol in the plastid.

Reactions in order:
[CDP-diacylglycerol biosynthesis II]
1. glycerone phosphate + NAD(P)H + H+ => sn-glycerol 3-phosphate + NAD(P)+ (EC 1.1.1.94; GLYC3PDEHYDROGBIOSYN-RXN)
2. an acyl-[acyl-carrier protein] + sn-glycerol 3-phosphate => a 2-lysophosphatidate + a soluble [acyl-carrier protein] (EC 2.3.1.15; RXN-10462)
3. a 2-lysophosphatidate + an acyl-[acyl-carrier protein] => a phosphatidate + a soluble [acyl-carrier protein] (EC 2.3.1.51; 1-ACYLGLYCEROL-3-P-ACYLTRANSFER-RXN)
4. CTP + a phosphatidate + H+ => a CDP-diacylglycerol + diphosphate (EC 2.7.7.41; CDPDIGLYSYN-RXN)
5. a CDP-diacylglycerol + sn-glycerol 3-phosphate => CMP + a phosphatidylglycerophosphate + H+ (EC 2.7.8.5; PHOSPHAGLYPSYN-RXN)
6. a phosphatidylglycerophosphate + H2O => a phosphatidylglycerol + phosphate (EC 3.1.3.27; PGPPHOSPHA-RXN)

Genes (1): Pgs1
